Regulon: NadQ regulon
Species: Bradyrhizobium sp. BTAi1
Database: RegPrecise 3
Biological process: NAD biosynthesis
Regulator family: NadQ
Regulator locus tag: BBta_4758
Regulog: NadQ - Rhizobiales
Regulator type: Transcription factor
Regulation mode: repressor
Size: 3 genes in 1 operons
Method: comparative genomics reconstruction; positions are relative to the first gene's start codon

Regulated operons:
- nadA-nadB-nadC. Sites: TTATGCTCAGGATAAGTATAA at -111 (score 5.7); TTATGCTCACGGAGAGTATAA at -84 (score 5.9). Genes: nadA (BBta_4757): Quinolinate synthetase (EC 4.1.99.-); nadB (BBta_4756): L-aspartate oxidase (EC 1.4.3.16); nadC (BBta_4755): Quinolinate phosphoribosyltransferase [decarboxylating] (EC 2.4.2.19).
